Organism: Pelotomaculum thermopropionicum (strain DSM 13744 / JCM 10971 / SI)

Member: Phosphate acyltransferase, gene plsX (PTH_1746), UniProt A5D1F0, EC 2.3.1.274
  a fatty acyl-[ACP] + phosphate = an acyl phosphate + holo-[ACP] [RHEA:42292]
  Location: Cytoplasm
  Evidence for the pathway: by sequence model

Pathway: phospholipid metabolism (lipid metabolism) in Pelotomaculum thermopropionicum (strain DSM 13744 / JCM 10971 / SI).
